4-hydroxy-2-nonenal detoxification

Source: MetaCyc pathway diagram

Processes:
1. 4-hydroxy-2-nonenal + glutathione => (glutathion-S-yl)-4-hydroxy-2-nonenal
   catalysed by: glutathione S-transferase A1
2. (glutathion-S-yl)-4-hydroxy-2-nonenal + H2O => glu + S-(4-hydroxy-nonenal-3-yl)-L-cysteinylglycine
3. S-(4-hydroxy-nonenal-3-yl)-L-cysteinylglycine + H2O => gly + S-(4-hydroxy-nonenal-3-yl)-L-cysteine
4. acetyl-CoA + S-(4-hydroxy-nonenal-3-yl)-L-cysteine => coenzyme A + 4-hydroxy-2-nonenal-N-acetyl-L-cysteine + H+
   catalysed by: cysteine-S-conjugate N-acetyltransferase

Identifier: PWY-7112
